FIRRM and FIGNL1 inhibit formation of RAD51 nucleoprotein filaments during homologous recombination-mediated repair of DSBs (Human).
Organism: Homo sapiens
Type: Gene Ontology causal activity model

Activities:
1. protein-macromolecule adaptor activity, enabled by BRCA2 [direct assay: PMID 37499663]
   input: RAD51 [PMID 37499663]
   occurs in: site of double-strand break [PMID 37499663]
   part of: double-strand break repair via homologous recombination [PMID 37499663]
   directly positively regulates (+) step 5 (RAD51 DNA strand exchange activity) [direct assay: PMID 37499663]
2. single-stranded DNA binding, enabled by FIRRM [direct assay: PMID 37556550]
   occurs in: site of DNA damage [PMID 37556550]
   part of: negative regulation of double-strand break repair via homologous recombination [PMID 37556550]
   directly positively regulates (+) step 4 (FIGNL1 protein-containing complex destabilizing activity) [direct assay: PMID 37556550]
3. molecular function inhibitor activity, enabled by BRCA2 [direct assay: PMID 37515771]
   input: FIGNL1 [PMID 37515771]
   part of: double-strand break repair via homologous recombination [PMID 37515771]
   directly negatively regulates (-) step 4 (FIGNL1 protein-containing complex destabilizing activity) [direct assay: PMID 37515771]
4. protein-containing complex destabilizing activity, enabled by FIGNL1 [direct assay: PMID 39636933]
   input: RAD51 [PMID 39636933]
   occurs in: chromatin [PMID 39636933]
   part of: DNA recombinase disassembly (part of negative regulation of double-strand break repair via homologous recombination) [PMID 39636933]
   directly negatively regulates (-) step 5 (RAD51 DNA strand exchange activity) [direct assay: PMID 39636933]
5. DNA strand exchange activity, enabled by RAD51 [direct assay: PMID 18417535]
   occurs in: site of double-strand break [PMID 27797818]
   part of: replication fork processing (part of double-strand break repair via homologous recombination) [PMID 18417535]

Gene products: BRCA2, FIGNL1, FIRRM, RAD51